Adrenoleukodystrophy, X-Linked
Source: PathBank, through Pathway Commons. Organism: Homo sapiens.
The pairs below are inferred automatically from reactions and complexes. Any citations are for those, not for the pair itself.

Binary relations derived from the pathway's reactions:
- ACSL1 catalyses a step that precedes the step catalysed by ABCD1 [PMID 1531127, 15292367, 17039367, 18854420]; ABCD2 [PMID 15292367, 17039367, 18854420].
- CPT2 catalyses a step that precedes the step catalysed by CRAT [PMID 1528846, 1988962, 3759988, 11257506, 11274214, 12526798].
- CRAT catalyses a step that precedes the step catalysed by CPT2 [PMID 1528846, 1988962, 3759988, 11257506, 11274214, 12526798]; PEX13, PEX14.
- CROT catalyses a step that precedes the step catalysed by CPT2 [PMID 1528846, 10486279]; CRAT [PMID 2005, 7654220, 7829107, 11356164, 15060085, 15464416 and 1 more]; PEX11G.
- PEX11G catalyses a step that precedes the step catalysed by CPT2, SLC25A20.
- Each of PEX13, PEX14 catalyses a step that precedes the step catalysed by SLC25A20.
- Coenzyme A is consumed under control of ACSL1, CPT2.
- Each of acetyl-CoA, O-acetylcarnitine is consumed under control of CRAT.
- lauroyl-CoA is consumed under control of CROT.
- (R)-carnitine is consumed under control of CRAT [PMID 3759988, 7654220, 7829107, 11257506, 12526798, 15464416].
- Each of tetracosanoic acid, hexacosanoic acid is consumed under control of ACSL1.
- dodecanoic acid is consumed under control of CPT2.
- Coenzyme A is used to produce (R)-carnitine, hexacosanoyl-CoA(4-), lauroyl-CoA, tetracosanoyl-CoA.
- acetyl-CoA is used to produce Coenzyme A, O-acetylcarnitine.
- lauroyl-CoA is used to produce Coenzyme A, dodecanoic acid.
- (R)-carnitine is used to produce Coenzyme A, O-acetylcarnitine, acetyl-CoA.
- tetracosanoic acid is used to produce tetracosanoyl-CoA.
- dodecanoic acid is used to produce (R)-carnitine, lauroyl-CoA.
- hexacosanoic acid is used to produce hexacosanoyl-CoA(4-).
- O-acetylcarnitine is used to produce Coenzyme A, acetyl-CoA.
- ACSL1 controls production of tetracosanoyl-CoA [PMID 15292367]; hexacosanoyl-CoA(4-).
- CPT2 controls production of lauroyl-CoA; (R)-carnitine [PMID 44, 1528846, 1988962, 3955080, 7551818, 7977144 and 31 more].
- CRAT controls production of Coenzyme A, acetyl-CoA; O-acetylcarnitine [PMID 12526798].
- CROT controls production of Coenzyme A, dodecanoic acid.
- Coenzyme A reacts with dodecanoic acid, hexacosanoic acid, tetracosanoic acid.
- acetyl-CoA reacts with (R)-carnitine.
- (R)-carnitine reacts with O-acetylcarnitine.
- Each of ABCD1, ABCD2 controls transport of the chemical tetracosanoyl-CoA [PMID 17039367, 18854420]; hexacosanoyl-CoA(4-).
- PEX11G controls transport of the chemical dodecanoic acid.
- Each of PEX13, PEX14 controls transport of the chemical O-acetylcarnitine.
- SLC25A20 controls transport of the chemical O-acetylcarnitine, dodecanoic acid.
- Found in complexes with one another: ABCD1, ABCD2.
- Found in complexes with one another: PEX13, PEX14.

Genes (10): ABCD1, ABCD2, ACSL1, CPT2, CRAT, CROT, PEX11G, PEX13, PEX14, SLC25A20
Small molecules (10): (R)-carnitine; Coenzyme A; O-acetylcarnitine; acetyl-CoA; dodecanoic acid; hexacosanoic acid; hexacosanoyl-CoA(4-); lauroyl-CoA; tetracosanoic acid; tetracosanoyl-CoA